DDP1 (SGD:S000005689)
Organism: Saccharomyces cerevisiae S288C
Type: Gene Ontology causal activity model

Annotated activities:
- DDP1 has bis(5'-adenosyl)-hexaphosphatase activity [direct assay: PMID 9450008]
- DDP1 has bis(5'-adenosyl)-pentaphosphatase activity [direct assay: PMID 10085096]
- DDP1 has diphosphoinositol-polyphosphate diphosphatase activity [direct assay: PMID 10419486]
- DDP1 has endopolyphosphatase activity [direct assay: PMID 31175919]
- DDP1 acts in diadenosine polyphosphate catabolic process [direct assay: PMID 9450008]
- DDP1 acts in polyphosphate catabolic process [direct assay: PMID 21775424]
- DDP1 has phosphodiesterase decapping endonuclease activity [direct assay: PMID 23353937]
Other statements:
- DDP1 (located in cytoplasm) [high throughput direct assay: PMID 14562095]
- DDP1 (located in nucleus) [high throughput direct assay: PMID 14562095]
- bis(5'-adenosyl)-hexaphosphatase activity
- bis(5'-adenosyl)-pentaphosphatase activity